Receptor: VCAM1
Organism: Homo sapiens
Protein name: Vascular cell adhesion protein 1

Ligands in cell-cell communication lists:
1. ITGA4+ITGB1: listed by Baccin 2019 (via LIANA), CellChatDB (via LIANA), CellChatDB v2, OmniPath ligrecextra; VCAM signalling; cell-cell contact; KEGG: hsa04514
2. ITGA4+ITGB7: listed by Baccin 2019 (via LIANA), CellChatDB (via LIANA), CellChatDB v2, OmniPath ligrecextra; VCAM signalling; cell-cell contact; KEGG: hsa04514
3. ITGA9+ITGB1: listed by Baccin 2019 (via LIANA), CellChatDB (via LIANA), CellChatDB v2, OmniPath ligrecextra; VCAM signalling; cell-cell contact; KEGG: hsa04514
4. ITGA4 (Integrin alpha-4): listed by NicheNet v1, NicheNet v2; most lists have ligand and receptor the other way round
5. ITGA9 (Integrin alpha-9): listed by NicheNet v1, NicheNet v2; most lists have ligand and receptor the other way round
6. ITGB1 (Integrin beta-1): listed by NicheNet v1, NicheNet v2; most lists have ligand and receptor the other way round
7. ALB (Albumin): listed by Cellinker (via LIANA)
8. ANXA1 (Annexin A1): listed by NicheNet v1; predicted
9. APOE (Apolipoprotein E): listed by NicheNet v1; predicted
10. ARF1 (ADP-ribosylation factor 1): listed by NicheNet v1; predicted
11. CCL17 (C-C motif chemokine 17): listed by NicheNet v1; predicted
12. CCL22 (C-C motif chemokine 22): listed by NicheNet v1; predicted
13. COPA (Coatomer subunit alpha): listed by NicheNet v1; predicted
14. CTSG (Cathepsin G): listed by NicheNet v1; predicted
15. FGA (Fibrinogen alpha chain): listed by Cellinker (via LIANA)
16. FGB (Fibrinogen beta chain): listed by Cellinker (via LIANA)
17. FGG (Fibrinogen gamma chain): listed by Cellinker (via LIANA)
18. GSTP1 (Glutathione S-transferase P): listed by NicheNet v1; predicted
19. ICAM1 (Intercellular adhesion molecule 1): listed by Cellinker (via LIANA)
20. IL13 (Interleukin-13): listed by NicheNet v1; predicted
21. ITGAD+ITGB2: listed by Baccin 2019 (via LIANA)
22. RPS19 (Small ribosomal subunit protein eS19): listed by NicheNet v1; predicted
23. SPARC (SPARC): listed by ConnectomeDB2025; PMID 17178915
24. VTN (Vitronectin): listed by Cellinker (via LIANA)
25. YARS: listed by NicheNet v1; predicted